MUCL1: pathway-derived functional interactions
Reactome functional interaction network. Organism: Homo sapiens.

- MUCL1 is acted on by [catalysis] A4GNT, B3GNT2, B3GNT3, B3GNT4, B3GNT5, B3GNT6, B3GNT7, B3GNT8, B4GALT5, C1GALT1, C1GALT1C1, CHST4, GALNT1, GALNT10, GALNT11, GALNT12, GALNT13, GALNT14, GALNT15, GALNT2, GALNT3, GALNT4, GALNT5, GALNT6, GALNT7, GALNT8, GALNT9, GCNT1, GCNT3, GCNT4, ST3GAL1, ST3GAL2, ST3GAL3, ST3GAL4, ST6GAL1, ST6GALNAC2, ST6GALNAC4.
- MUCL1 is functionally linked, without direction, to [same complex, shared input] CLEC10A.